MNXR123381: reaction in the MetaNetX namespace

Reaction: a 5-(aminomethyl)-2-thiouridine34 in tRNA (MNXM1100971) + a 7,8-dihydrofolate (MNXM1101092) + GDP (MNXM1103285) + phosphate (MNXM9) = GTP (MNXM1103553) + a 5,10-methylenetetrahydrofolate (MNXM162297) + a 2-thiouridine34 in tRNA (MNXM22213) + NH4(+) (MNXM729302) + H2O (WATER)
Not balanced or not checked.
Compounds:
- a 5-(aminomethyl)-2-thiouridine34 in tRNA (MNXM1100971; metacycM:tRNA-Containing-5AminoMe-2-ThioUrdines), C10H14N3O11P2S*2, charge -1, SMILES [*]OP(=O)([O-])OC[C@H]1O[C@@H](N2C=C(C[NH3+])C(=O)NC2=S)[C@H](O)[C@@H]1OP(=O)([O-])O[*]
- a 7,8-dihydrofolate (MNXM1101092; metacycM:DIHYDROFOLATE-GLU-N), C19H19N7O5*, charge -1, SMILES [*]C(=O)CC[C@H](NC(=O)C1=CC=C(NCC2=NC3=C(N=C(N)NC3=O)NC2)C=C1)C(=O)[O-]
- GDP (MNXM1103285; chebi:58189), C10H12N5O11P2, charge -3, SMILES NC1=NC2=C(N=CN2[C@@H]2O[C@H](COP(=O)([O-])OP(=O)([O-])[O-])[C@@H](O)[C@H]2O)C(=O)N1
- phosphate (MNXM9; chebi:43474), HO4P, charge -2, SMILES [H]OP(=O)([O-])[O-]
- GTP (MNXM1103553; chebi:37565), C10H12N5O14P3, charge -4, SMILES NC1=NC2=C(N=CN2[C@@H]2O[C@H](COP(=O)([O-])OP(=O)([O-])OP(=O)([O-])[O-])[C@@H](O)[C@H]2O)C(=O)N1
- a 5,10-methylenetetrahydrofolate (MNXM162297; metacycM:METHYLENE-THF-GLU-N), C20H21N7O5*, charge -1, SMILES [*]C(=O)CC[C@H](NC(=O)C1=CC=C(N2C[C@H]3CNC4=C(C(=O)NC(N)=N4)N3C2)C=C1)C(=O)[O-]
- a 2-thiouridine34 in tRNA (MNXM22213; metacycM:tRNA-2-thiouridine34), C9H10N2O11P2S*2, charge -2, SMILES [*]OP(=O)([O-])OC[C@H]1O[C@@H](N2C=CC(=O)NC2=S)[C@H](O)[C@@H]1OP(=O)([O-])O[*]
- NH4(+) (MNXM729302; chebi:28938), H4N, charge 1, SMILES [H][N+]([H])([H])[H]
- H2O (WATER; mnx:WATER), H2O, charge 0, SMILES [H]O[H]

The same reaction in each source database:
- MetaCyc RXN0-7083: a 2-thiouridine34 in tRNA + a 5,10-methylenetetrahydrofolate + ammonium + GTP + H2O => a 5-(aminomethyl)-2-thiouridine34 in tRNA + a 7,8-dihydrofolate + GDP + phosphate
- ModelSEED rxn48194: H2O + NH3 + GTP + METHYLENE-THF-GLU-N + tRNA-2-thiouridine34 = Phosphate + GDP + 3 H+ + tRNA-Containing-5AminoMe-2-ThioUrdines + DIHYDROFOLATE-GLU-N
